Reaction: H2O + AVQSKPPSKRDPPKMQTD <-> TD + AVQSKPPSKRDPPKMQ (SABIO-RK)

Solanum lycopersicum: Acting on peptide bonds (peptide hydrolases) (EC 3.4).
  - H2O + AVQSKPPSKRDPPKMQTD => TD + AVQSKPPSKRDPPKMQ; rate law Michaelis-Menten; recombinant; pH 8, 25 °C; concentration(AVQSKPPSKRDPPKMQTD) 2.5e-06 to 0.0002 M, concentration(unknown compound) 0.024 mg/ml, Vmax 2.517e-12 ± 1.167e-13 mol/s, kcat/Km(AVQSKPPSKRDPPKMQTD) 1290 M^-1 s^-1, Km(AVQSKPPSKRDPPKMQTD) 3.28e-05 ± 4.6e-06 M